Pathway: CTP biosynthesis via de novo pathway
Organism: Methanothrix thermoacetophila (strain DSM 6194 / JCM 14653 / NBRC 101360 / PT) (Methanosaeta thermophila)

Class: Pyrimidine metabolism

Sub-pathway: UDP from UMP (UMPK route)
Step 1 of 1: Uridylate kinase, gene pyrH (Mthe_1152), UniProt A0B8B0, EC 2.7.4.22
  UMP + ATP = UDP + ADP [RHEA:24400]
  Regulation: Inhibited by UTP.
  Location: Cytoplasm
  Function: Catalyzes the reversible phosphorylation of UMP to UDP.
  Evidence for the pathway: by sequence model

Sub-pathway: CTP from UDP
Step 2 of 2: CTP synthase, gene pyrG (Mthe_0862), UniProt A0B7H6, EC 6.3.4.2
  UTP + L-glutamine + ATP + H2O = CTP + L-glutamate + ADP + phosphate + 2 H(+) [RHEA:26426]
  L-glutamine + H2O = L-glutamate + NH4(+) [RHEA:15889]
  UTP + NH4(+) + ATP = CTP + ADP + phosphate + 2 H(+) [RHEA:16597]
  Regulation: Allosterically activated by GTP, when glutamine is the substrate; GTP has no effect on the reaction when ammonia is the substrate. The allosteric effector GTP functions by stabilizing the protein conformation that binds the tetrahedral intermediate(s) formed during glutamine hydrolysis. Inhibited by the product CTP, via allosteric rather than competitive inhibition.
  Evidence for the pathway: by sequence model
